Pathway figure: Systems Analysis of Adaptive Responses to MAP Kinase Pathway Blockade in BRAF Mutant Melanoma
Paper: Systems Analysis of Adaptive Responses to MAP Kinase Pathway Blockade in BRAF Mutant Melanoma. Brian J. Capaldo, et al. PLoS One. 2015;10(9):e0138210. PMC4583389, F3
Text mining of the figure suggests these Homo sapiens genes: BTC, AN, NRG3, NRG4

Caption: Clustering of cell lines (x-axis) according to cytotoxic responses to PLX4720, lapatinib, and combination treatment at three doses for each individual drug and a three by three dose response for the combination (y-axis) (A). Five groups were identified: CGA (most left, 3 lines), CGB (near left, 1 line), CGC (center, 4 lines), CGD (near right, 2 lines), and CGE (far right, 2 lines). Pathway enrichment analysis of differential gene expression to PLX4720 treatment identified ERBB signaling as being broadly activated in CGC (B). Refer to for fold change values used to generate pathway diagram.
